RALGDS: pathway-derived functional interactions
Reactome functional interaction network. Organism: Homo sapiens.

RALGDS acts on [activation, catalysis] RALA.
RALGDS acts on [catalysis] RALB.
RALGDS is acted on by [activation, catalysis, same complex, shared input] KRAS, NRAS.
RALGDS is acted on by [activation, same complex, shared input] HRAS.
RALGDS is acted on by [activation] AKT1, PDPK1.